MNXR167546: reaction in the MetaNetX namespace

Reaction: a fatty acid (MNXM1371144) [side 1] = a fatty acid (MNXM1371144) [side 2]
Mass and charge balanced. Transport between compartments.
Compounds:
- a fatty acid (MNXM1371144; chebi:28868), CO2*, charge -1, SMILES [*]C(=O)[O-]

The same reaction in each source database:
- Rhea 38879: a fatty acid(in) = a fatty acid(out)
